MNXR149107: R05075

Reaction: myristoyl-[acyl-carrier protein] + alpha-Kdo-(2->4)-alpha-Kdo-(2->6)-(dodecanoyl)-lipid IVA (E. coli) = alpha-Kdo-(2->4)-alpha-Kdo-(2->6)-lipid A (E. coli) + ACP
Not balanced or not checked.
Compounds:
- myristoyl-[acyl-carrier protein] (MNXM728548; chebi:50651), C14H27OS*, charge 0, SMILES [*]SC(=O)CCCCCCCCCCCCC
- alpha-Kdo-(2->4)-alpha-Kdo-(2->6)-(dodecanoyl)-lipid IVA (E. coli) (MNXM731017; chebi:61524), C96H170N2O38P2, charge -6, SMILES CCCCCCCCCCCC(=O)O[C@H](CCCCCCCCCCC)CC(=O)N[C@H]1[C@H](OC[C@H]2O[C@H](OP(=O)([O-])[O-])[C@H](NC(=O)C[C@H](O)CCCCCCCCCCC)[C@@H](OC(=O)C[C@H](O)CCCCCCCCCCC)[C@@H]2O)O[C@H](CO[C@]2(C(=O)[O-])C[C@@H](O[C@]3(C(=O)[O-])C[C@@H](O)[C@@H](O)[C@@H]([C@H](O)CO)O3)[C@@H](O)[C@@H]([C@H](O)CO)O2)[C@@H](OP(=O)([O-])[O-])[C@@H]1OC(=O)C[C@H](O)CCCCCCCCCCC
- alpha-Kdo-(2->4)-alpha-Kdo-(2->6)-lipid A (E. coli) (MNXM730505; chebi:58540), C110H196N2O39P2, charge -6, SMILES CCCCCCCCCCCCCC(=O)O[C@H](CCCCCCCCCCC)CC(=O)O[C@@H]1[C@@H](NC(=O)C[C@@H](CCCCCCCCCCC)OC(=O)CCCCCCCCCCC)[C@H](OC[C@H]2O[C@H](OP(=O)([O-])[O-])[C@H](NC(=O)C[C@H](O)CCCCCCCCCCC)[C@@H](OC(=O)C[C@H](O)CCCCCCCCCCC)[C@@H]2O)O[C@H](CO[C@]2(C(=O)[O-])C[C@@H](O[C@]3(C(=O)[O-])C[C@@H](O)[C@@H](O)[C@@H]([C@H](O)CO)O3)[C@@H](O)[C@@H]([C@H](O)CO)O2)[C@H]1OP(=O)([O-])[O-]
- ACP (MNXM740696; seedM:cpd11493)
EC numbers: 2.3.1.-

The same reaction in each source database:
- ModelSEED rxn06848 (R05075): kdo2-lipid a + ACP = Lauroyl-KDO2-lipid IV(A) + Myristoyl-ACP
